PSKH1 (Homo sapiens): relations recorded in Comparative Toxicogenomics Database
This database curates links between chemicals and genes. Its gene-to-gene pairs are inferred by rule, often only because both genes are linked to the same chemical, so the cited papers may not show a direct effect.

PSKH1 has its expression controlled by INS [PMID 28628672].
PSKH1 is affected by 2-palmitoylglycerol [PMID 37199045]; 3-isobutyl-1-methyl-7H-xanthine [PMID 28628672]; avobenzone [PMID 31016361]; benzo[a]pyrene [PMID 22316170, 26238291, 27901495]; bisphenol F [PMID 28628672]; copper(II) oxide [PMID 22077320]; copper(II) sulfate [PMID 19549813]; cyclosporin A [PMID 25562108]; dexamethasone [PMID 28628672]; doxorubicin [PMID 29803840]; indometacin [PMID 28628672]; iron dichloride [PMID 35984750]; leflunomide [PMID 28988120]; valproic acid [PMID 29154799].